Probable inosine-5'-monophosphate dehydrogenase IMD4 (IMD4, YML056C, UniProt P50094); also called IMP dehydrogenase, IMPD, IMPDH

Organism: Saccharomyces cerevisiae S288C
EC: 1.1.1.205
General function: Involved in catalytic activity
Specific function: Inosine 5'-phosphate + NAD(+) + H(2)O = xanthosine 5'-phosphate + NADH

Metabolites
NAD; NADH; Xanthylic acid; Inosinic acid

Gene Ontology
Function: catalytic activity; oxidoreductase activity; oxidoreductase activity, acting on CH-OH group of donors; oxidoreductase activity, acting on the CH-OH group of donors, NAD or NADP as acceptor; IMP dehydrogenase activity
Process: metabolic process; oxidation reduction

References
PMID 9169872, PMID 15905473, PMID 14562106, PMID 18407956